Transport, Outer Membrane Porin in Escherichia coli str. K-12 substr. DH10B (part 2 of 2)
Subsystem of iECDH10B_1368, a genome-scale metabolic model of Escherichia coli str. K-12 substr. DH10B. It holds 271 reactions and 7 genes.

reaction | equation | compartment | EC | gene rule | PMID
GLYCLTtex: Glycolate transport via diffusion (extracellular to periplasm) | Glycolate [extracellular space] ⇌ Glycolate [periplasm] | several | - | phoE [ECDH10B_0223] or ompF [ECDH10B_0999] or ompN [ECDH10B_1500] or ompC [ECDH10B_2372] | -
GLYCtex: Glycerol transport via diffusion (extracellular to periplasm) | Glycerol [extracellular space] ⇌ Glycerol [periplasm] | several | - | phoE [ECDH10B_0223] or ompF [ECDH10B_0999] or ompN [ECDH10B_1500] or ompC [ECDH10B_2372] | -
GLUtex: L-glutamate transport via diffusion (extracellular to periplasm) | L-Glutamate [extracellular space] ⇌ L-Glutamate [periplasm] | several | - | phoE [ECDH10B_0223] or ompF [ECDH10B_0999] or ompN [ECDH10B_1500] or ompC [ECDH10B_2372] | -
GLYtex: Glycine transport via diffusion (extracellular to periplasm) | Glycine [extracellular space] ⇌ Glycine [periplasm] | several | - | phoE [ECDH10B_0223] or ompF [ECDH10B_0999] or ompN [ECDH10B_1500] or ompC [ECDH10B_2372] | -
GMPtex: GMP transport via diffusion (extracellular to periplasm) | GMP [extracellular space] ⇌ GMP [periplasm] | several | - | ompN [ECDH10B_1500] or ompC [ECDH10B_2372] or phoE [ECDH10B_0223] or ompF [ECDH10B_0999] | -
GSNtex: Guanosine transport via diffusion (extracellular to periplasm) | Guanosine [extracellular space] ⇌ Guanosine [periplasm] | several | - | phoE [ECDH10B_0223] or ompF [ECDH10B_0999] or ompN [ECDH10B_1500] or ompC [ECDH10B_2372] | -
GTHOXtex: Glutathione (ox) transport via diffusion (extracellular to periplasm) | Oxidized glutathione [extracellular space] ⇌ Oxidized glutathione [periplasm] | several | - | phoE [ECDH10B_0223] or ompF [ECDH10B_0999] or ompN [ECDH10B_1500] or ompC [ECDH10B_2372] | -
GTHRDtex: Glutathione transport via diffusion (extracellular to periplasm) | Reduced glutathione [extracellular space] ⇌ Reduced glutathione [periplasm] | several | - | phoE [ECDH10B_0223] or ompF [ECDH10B_0999] or ompN [ECDH10B_1500] or ompC [ECDH10B_2372] | -
GTPtex: GTP transport via diffusion (extracellular to periplasm) | GTP [extracellular space] ⇌ GTP [periplasm] | several | - | phoE [ECDH10B_0223] or ompF [ECDH10B_0999] or ompN [ECDH10B_1500] or ompC [ECDH10B_2372] | -
H2O2tex: Hydrogen peroxide transport via diffusion (external) | Hydrogen peroxide [extracellular space] ⇌ Hydrogen peroxide [periplasm] | several | - | phoE [ECDH10B_0223] or ompF [ECDH10B_0999] or ompN [ECDH10B_1500] or ompC [ECDH10B_2372] | -
H2Otex: H2O transport via diffusion (extracellular to periplasm) | H2O [extracellular space] ⇌ H2O [periplasm] | several | - | ompA [ECDH10B_1027] or ompL [ECDH10B_4065] or ompC [ECDH10B_2372] or phoE [ECDH10B_0223] or ompG [ECDH10B_1438] or ompN [ECDH10B_1500] or ompF [ECDH10B_0999] (can also be spontaneous) | -
HG2tex: Mercury (Hg+2) transport via diffusion (extracellular to periplasm) | Mercury charged 2 [extracellular space] ⇌ Mercury charged 2 [periplasm] | several | - | phoE [ECDH10B_0223] or ompF [ECDH10B_0999] or ompN [ECDH10B_1500] or ompC [ECDH10B_2372] | -
H2Stex: H2s transport via diffusion (extracellular to periplasm) | Hydrogen sulfide [extracellular space] ⇌ Hydrogen sulfide [periplasm] | several | - | phoE [ECDH10B_0223] or ompF [ECDH10B_0999] or ompN [ECDH10B_1500] or ompC [ECDH10B_2372] | -
H2tex: Hydrogen transport via diffusion (extracellular to periplasm) | Hydrogen [extracellular space] ⇌ Hydrogen [periplasm] | several | - | phoE [ECDH10B_0223] or ompF [ECDH10B_0999] or ompN [ECDH10B_1500] or ompC [ECDH10B_2372] | -
HIStex: L-histidine transport via diffusion (extracellular to periplasm) | L-Histidine [extracellular space] ⇌ L-Histidine [periplasm] | several | - | phoE [ECDH10B_0223] or ompF [ECDH10B_0999] or ompN [ECDH10B_1500] or ompC [ECDH10B_2372] | -
HCINNMtex: 3-hydroxycinnamic acid transport via diffusion (extracellular to periplasm) | 3-hydroxycinnamic acid [extracellular space] ⇌ 3-hydroxycinnamic acid [periplasm] | several | - | phoE [ECDH10B_0223] or ompF [ECDH10B_0999] or ompN [ECDH10B_1500] or ompC [ECDH10B_2372] | -
HOMtex: L-homoserine transport via diffusion (extracellular to periplasm) | L-Homoserine [extracellular space] ⇌ L-Homoserine [periplasm] | several | - | phoE [ECDH10B_0223] or ompF [ECDH10B_0999] or ompN [ECDH10B_1500] or ompC [ECDH10B_2372] | -
HPPPNtex: 3-(3-hydroxyphenyl)propionate transport via diffusion (extracellular to periplasm) | 3-(3-hydroxy-phenyl)propionate [extracellular space] ⇌ 3-(3-hydroxy-phenyl)propionate [periplasm] | several | - | ompF [ECDH10B_0999] or ompN [ECDH10B_1500] or ompC [ECDH10B_2372] or phoE [ECDH10B_0223] | -
HYXNtex: Hypoxanthine transport via diffusion (extracellular to periplasm) | Hypoxanthine [extracellular space] ⇌ Hypoxanthine [periplasm] | several | - | phoE [ECDH10B_0223] or ompF [ECDH10B_0999] or ompN [ECDH10B_1500] or ompC [ECDH10B_2372] | -
Htex: Proton transport via diffusion (extracellular to periplasm) | H+ [extracellular space] ⇌ H+ [periplasm] | several | - | ompF [ECDH10B_0999] or ompN [ECDH10B_1500] or ompC [ECDH10B_2372] or phoE [ECDH10B_0223] | -
HXAtex: Hexanoate transport via diffusion (extracellular to periplasm) | Hexanoate (n-C6:0) [extracellular space] ⇌ Hexanoate (n-C6:0) [periplasm] | several | - | ompC [ECDH10B_2372] or phoE [ECDH10B_0223] or ompF [ECDH10B_0999] or ompN [ECDH10B_1500] | -
IDONtex: L-idonate transport via diffusion (extracellular to periplasm) | L-Idonate [extracellular space] ⇌ L-Idonate [periplasm] | several | - | phoE [ECDH10B_0223] or ompF [ECDH10B_0999] or ompN [ECDH10B_1500] or ompC [ECDH10B_2372] | -
Ktex: Potassium transport via diffusion (extracellular to periplasm) | Potassium [extracellular space] ⇌ Potassium [periplasm] | several | - | phoE [ECDH10B_0223] or ompF [ECDH10B_0999] or ompN [ECDH10B_1500] or ompC [ECDH10B_2372] | -
L_LACtex: L-lactate transport via diffusion (extracellular to periplasm) | L-Lactate [extracellular space] ⇌ L-Lactate [periplasm] | several | - | ompF [ECDH10B_0999] or ompN [ECDH10B_1500] or ompC [ECDH10B_2372] or phoE [ECDH10B_0223] | -
ILEtex: L-isoleucine transport via diffusion (extracellular to periplasm) | L-Isoleucine [extracellular space] ⇌ L-Isoleucine [periplasm] | several | - | phoE [ECDH10B_0223] or ompF [ECDH10B_0999] or ompN [ECDH10B_1500] or ompC [ECDH10B_2372] | -
IMPtex: IMP transport via diffusion (extracellular to periplasm) | IMP [extracellular space] ⇌ IMP [periplasm] | several | - | phoE [ECDH10B_0223] or ompF [ECDH10B_0999] or ompN [ECDH10B_1500] or ompC [ECDH10B_2372] | -
LALADGLUtex: L-alanyl-D-glutamate transport via diffusion (extracellular to periplasm) | L-alanine-D-glutamate [extracellular space] ⇌ L-alanine-D-glutamate [periplasm] | several | - | ompC [ECDH10B_2372] or ompN [ECDH10B_1500] or phoE [ECDH10B_0223] or ompF [ECDH10B_0999] | -
INDOLEtex: Indole transport via diffusion (extracellular to periplasm) | Indole [extracellular space] ⇌ Indole [periplasm] | several | - | phoE [ECDH10B_0223] or ompF [ECDH10B_0999] or ompN [ECDH10B_1500] or ompC [ECDH10B_2372] | -
LALALGLUtex: L-alanyl-L-glutamate transport via diffusion (extracellular to periplasm) | L-alanine-L-glutamate [extracellular space] ⇌ L-alanine-L-glutamate [periplasm] | several | - | ompC [ECDH10B_2372] or ompN [ECDH10B_1500] or phoE [ECDH10B_0223] or ompF [ECDH10B_0999] | -
INSTtex: Inositol transport via diffusion (extracellular to periplasm) | Myo-Inositol [extracellular space] ⇌ Myo-Inositol [periplasm] | several | - | phoE [ECDH10B_0223] or ompF [ECDH10B_0999] or ompN [ECDH10B_1500] or ompC [ECDH10B_2372] | -
LCTStex: Lactose transport via diffusion (extracellular to periplasm) | Lactose [extracellular space] ⇌ Lactose [periplasm] | several | - | phoE [ECDH10B_0223] or ompF [ECDH10B_0999] or ompN [ECDH10B_1500] or ompC [ECDH10B_2372] | -
ISETACtex: Isethionate transport via diffusion (extracellular to periplasm) | Isethionic acid [extracellular space] ⇌ Isethionic acid [periplasm] | several | - | phoE [ECDH10B_0223] or ompF [ECDH10B_0999] or ompN [ECDH10B_1500] or ompC [ECDH10B_2372] | -
FORtex: Formate transport via diffusion (extracellular to periplasm) | Formate [extracellular space] ⇌ Formate [periplasm] | several | - | phoE [ECDH10B_0223] or ompF [ECDH10B_0999] or ompN [ECDH10B_1500] or ompC [ECDH10B_2372] | -
LEUtex: L-leucine transport via diffusion (extracellular to periplasm) | L-Leucine [extracellular space] ⇌ L-Leucine [periplasm] | several | - | phoE [ECDH10B_0223] or ompF [ECDH10B_0999] or ompN [ECDH10B_1500] or ompC [ECDH10B_2372] | -
LIPOtex: Lipoate transport via diffusion (extracellular to periplasm) | Lipoate [extracellular space] ⇌ Lipoate [periplasm] | several | - | ompN [ECDH10B_1500] or ompC [ECDH10B_2372] or ompF [ECDH10B_0999] or phoE [ECDH10B_0223] | -
LYStex: L-lysine transport via diffusion (extracellular to periplasm) | L-Lysine [extracellular space] ⇌ L-Lysine [periplasm] | several | - | phoE [ECDH10B_0223] or ompF [ECDH10B_0999] or ompN [ECDH10B_1500] or ompC [ECDH10B_2372] | -
LYXtex: L-Lyxose transport via diffusion (extracellular to periplasm) | L-Lyxose [extracellular space] ⇌ L-Lyxose [periplasm] | several | - | phoE [ECDH10B_0223] or ompF [ECDH10B_0999] or ompN [ECDH10B_1500] or ompC [ECDH10B_2372] | -
MALDtex: D-Malate transport via diffusion (extracellular to periplasm) | D-Malate [extracellular space] ⇌ D-Malate [periplasm] | several | - | ompC [ECDH10B_2372] or ompN [ECDH10B_1500] or phoE [ECDH10B_0223] or ompF [ECDH10B_0999] | -
MALtex: Malate transport via diffusion (extracellular to periplasm) | L-Malate [extracellular space] ⇌ L-Malate [periplasm] | several | - | phoE [ECDH10B_0223] or ompF [ECDH10B_0999] or ompN [ECDH10B_1500] or ompC [ECDH10B_2372] | -
MAN6Ptex: Mannose 6-phosphate transport via diffusion (extracellular to periplasm) | D-Mannose 6-phosphate [extracellular space] ⇌ D-Mannose 6-phosphate [periplasm] | several | - | phoE [ECDH10B_0223] or ompF [ECDH10B_0999] or ompN [ECDH10B_1500] or ompC [ECDH10B_2372] | -
MANGLYCtex: 2-O-alpha-mannosyl-D-glycerate transport via diffusion (extracellular to periplasm) | 2(alpha-D-Mannosyl)-D-glycerate [extracellular space] ⇌ 2(alpha-D-Mannosyl)-D-glycerate [periplasm] | several | - | phoE [ECDH10B_0223] or ompF [ECDH10B_0999] or ompN [ECDH10B_1500] or ompC [ECDH10B_2372] | -
MANtex: D-mannose transport via diffusion (extracellular to periplasm) | D-Mannose [extracellular space] ⇌ D-Mannose [periplasm] | several | - | phoE [ECDH10B_0223] or ompF [ECDH10B_0999] or ompN [ECDH10B_1500] or ompC [ECDH10B_2372] | -
NACtex: Nicotinic acid transport via diffusion (extracellular to periplasm) | Nicotinate [extracellular space] ⇌ Nicotinate [periplasm] | several | - | phoE [ECDH10B_0223] or ompF [ECDH10B_0999] or ompN [ECDH10B_1500] or ompC [ECDH10B_2372] | -
MMETtex: S-methyl-L-methionine transport via diffusion (extracellular to periplasm) | S-Methyl-L-methionine [extracellular space] ⇌ S-Methyl-L-methionine [periplasm] | several | - | phoE [ECDH10B_0223] or ompF [ECDH10B_0999] or ompN [ECDH10B_1500] or ompC [ECDH10B_2372] | -
MNLtex: Mannitol transport via diffusion (extracellular to periplasm) | D-Mannitol [extracellular space] ⇌ D-Mannitol [periplasm] | several | - | phoE [ECDH10B_0223] or ompF [ECDH10B_0999] or ompN [ECDH10B_1500] or ompC [ECDH10B_2372] | -
MNtex: Manganese (Mn+2) transport via diffusion (extracellular to periplasm) | Manganese [extracellular space] ⇌ Manganese [periplasm] | several | - | phoE [ECDH10B_0223] or ompF [ECDH10B_0999] or ompN [ECDH10B_1500] or ompC [ECDH10B_2372] | -
MOBDtex: Molybdate transport via diffusion (extracellular to periplasm) | Molybdate [extracellular space] ⇌ Molybdate [periplasm] | several | - | phoE [ECDH10B_0223] or ompF [ECDH10B_0999] or ompN [ECDH10B_1500] or ompC [ECDH10B_2372] | -
NAtex: Sodium transport via diffusion (extracellular to periplasm) | Sodium [extracellular space] ⇌ Sodium [periplasm] | several | - | phoE [ECDH10B_0223] or ompF [ECDH10B_0999] or ompN [ECDH10B_1500] or ompC [ECDH10B_2372] | -
NH4tex: Ammonia transport via diffusion (extracellular to periplasm) | Ammonium [extracellular space] ⇌ Ammonium [periplasm] | several | - | phoE [ECDH10B_0223] or ompF [ECDH10B_0999] or ompN [ECDH10B_1500] or ompC [ECDH10B_2372] | -
MSO3tex: Methanesulfonate transport via diffusion (extracellular to periplasm) | Methanesulfonate [extracellular space] ⇌ Methanesulfonate [periplasm] | several | - | phoE [ECDH10B_0223] or ompF [ECDH10B_0999] or ompN [ECDH10B_1500] or ompC [ECDH10B_2372] | -
NI2tex: Nickel transport via diffusion (extracellular to periplasm) | Nickel [extracellular space] ⇌ Nickel [periplasm] | several | - | phoE [ECDH10B_0223] or ompF [ECDH10B_0999] or ompN [ECDH10B_1500] or ompC [ECDH10B_2372] | -
N2Otex: Nitrious oxide transport via diffusion (extracellular to periplasm) | Nitrous oxide [extracellular space] ⇌ Nitrous oxide [periplasm] | several | - | phoE [ECDH10B_0223] or ompF [ECDH10B_0999] or ompN [ECDH10B_1500] or ompC [ECDH10B_2372] | -
MELIBtex: Melibiose transport via diffusion (extracellular to periplasm) | Melibiose [extracellular space] ⇌ Melibiose [periplasm] | several | - | phoE [ECDH10B_0223] or ompF [ECDH10B_0999] or ompN [ECDH10B_1500] or ompC [ECDH10B_2372] | -
NMNtex: NMN transport via diffusion (extracellular to periplasm) | NMN [extracellular space] ⇌ NMN [periplasm] | several | - | phoE [ECDH10B_0223] or ompF [ECDH10B_0999] or ompN [ECDH10B_1500] or ompC [ECDH10B_2372] | -
NO2tex: Nitrite transport via diffusion (extracellular to periplasm) | Nitrite [extracellular space] ⇌ Nitrite [periplasm] | several | - | phoE [ECDH10B_0223] or ompF [ECDH10B_0999] or ompN [ECDH10B_1500] or ompC [ECDH10B_2372] | -
MEOHtex: Methanol transport via diffusion (extracellular to periplasm) | Methanol [extracellular space] ⇌ Methanol [periplasm] | several | - | ompN [ECDH10B_1500] or ompF [ECDH10B_0999] or ompC [ECDH10B_2372] or phoE [ECDH10B_0223] | -
NO3tex: Nitrate transport via diffusion (extracellular to periplasm) | Nitrate [extracellular space] ⇌ Nitrate [periplasm] | several | - | ompN [ECDH10B_1500] or phoE [ECDH10B_0223] or ompF [ECDH10B_0999] or ompC [ECDH10B_2372] | -
NOtex: Nitric oxide transport via diffusion (extracellular to periplasm) | Nitric oxide [extracellular space] ⇌ Nitric oxide [periplasm] | several | - | phoE [ECDH10B_0223] or ompF [ECDH10B_0999] or ompN [ECDH10B_1500] or ompC [ECDH10B_2372] | -
O2Stex: Superoxide anion transport via diffusion (extracellular to periplasm) | Superoxide anion [extracellular space] ⇌ Superoxide anion [periplasm] | several | - | ompN [ECDH10B_1500] or ompC [ECDH10B_2372] or phoE [ECDH10B_0223] or ompF [ECDH10B_0999] | -
O2tex: Oxygen transport via diffusion (extracellular to periplasm) | O2 [extracellular space] ⇌ O2 [periplasm] | several | - | phoE [ECDH10B_0223] or ompF [ECDH10B_0999] or ompN [ECDH10B_1500] or ompC [ECDH10B_2372] | -
OCTAtex: Octanoate transport via diffusion (extracellular to periplasm) | Octanoate (n-C8:0) [extracellular space] ⇌ Octanoate (n-C8:0) [periplasm] | several | - | phoE [ECDH10B_0223] or ompF [ECDH10B_0999] or ompN [ECDH10B_1500] or ompC [ECDH10B_2372] | -
METDtex: D-methionine transport via diffusion (extracellular to periplasm) | D-Methionine [extracellular space] ⇌ D-Methionine [periplasm] | several | - | phoE [ECDH10B_0223] or ompF [ECDH10B_0999] or ompN [ECDH10B_1500] or ompC [ECDH10B_2372] | -
ORNtex: Ornithine transport via diffusion (extracellular to periplasm) | Ornithine [extracellular space] ⇌ Ornithine [periplasm] | several | - | phoE [ECDH10B_0223] or ompF [ECDH10B_0999] or ompN [ECDH10B_1500] or ompC [ECDH10B_2372] | -
OROTtex: Orotate transport via diffusion (extracellular to periplasm) | Orotate [extracellular space] ⇌ Orotate [periplasm] | several | - | ompC [ECDH10B_2372] or ompN [ECDH10B_1500] or ompF [ECDH10B_0999] or phoE [ECDH10B_0223] | -
PEAMNtex: Phenethylamine transport via diffusion (extracellular to periplasm) | Phenethylamine [extracellular space] ⇌ Phenethylamine [periplasm] | several | - | phoE [ECDH10B_0223] or ompF [ECDH10B_0999] or ompN [ECDH10B_1500] or ompC [ECDH10B_2372] | -
METSOX1tex: L-methionine S-oxide diffusion (extracellular) | L-Methionine Sulfoxide [extracellular space] ⇌ L-Methionine Sulfoxide [periplasm] | several | - | phoE [ECDH10B_0223] or ompF [ECDH10B_0999] or ompN [ECDH10B_1500] or ompC [ECDH10B_2372] | -
PACALDtex: Phenethylacetaldehyde transport via diffusion (extracellular to periplasm) | Phenylacetaldehyde [extracellular space] ⇌ Phenylacetaldehyde [periplasm] | several | - | phoE [ECDH10B_0223] or ompF [ECDH10B_0999] or ompN [ECDH10B_1500] or ompC [ECDH10B_2372] | -
METSOX2tex: L-methionine R-oxide diffusion (extracellular) | L-methionine-R-sulfoxide [extracellular space] ⇌ L-methionine-R-sulfoxide [periplasm] | several | - | phoE [ECDH10B_0223] or ompF [ECDH10B_0999] or ompN [ECDH10B_1500] or ompC [ECDH10B_2372] | -
METtex: L-methionine transport via diffusion (extracellular to periplasm) | L-Methionine [extracellular space] ⇌ L-Methionine [periplasm] | several | - | phoE [ECDH10B_0223] or ompF [ECDH10B_0999] or ompN [ECDH10B_1500] or ompC [ECDH10B_2372] | -
PHEtex: L-phenylalanine transport via diffusion (extracellular to periplasm) | L-Phenylalanine [extracellular space] ⇌ L-Phenylalanine [periplasm] | several | - | phoE [ECDH10B_0223] or ompF [ECDH10B_0999] or ompN [ECDH10B_1500] or ompC [ECDH10B_2372] | -
PItex: Phosphate transport via diffusion (extracellular to periplasm) | Phosphate [extracellular space] ⇌ Phosphate [periplasm] | several | - | phoE [ECDH10B_0223] or ompF [ECDH10B_0999] or ompN [ECDH10B_1500] or ompC [ECDH10B_2372] | -
MG2tex: Magnesium (Mg+2) transport via diffusion (extracellular to periplasm) | Magnesium [extracellular space] ⇌ Magnesium [periplasm] | several | - | phoE [ECDH10B_0223] or ompF [ECDH10B_0999] or ompN [ECDH10B_1500] or ompC [ECDH10B_2372] | -
PPALtex: Propanal transport via diffusion (extracellular to periplasm) | Propanal [extracellular space] ⇌ Propanal [periplasm] | several | - | phoE [ECDH10B_0223] or ompF [ECDH10B_0999] or ompN [ECDH10B_1500] or ompC [ECDH10B_2372] | -
PPAtex: Propionate transport via diffusion | Propionate (n-C3:0) [extracellular space] ⇌ Propionate (n-C3:0) [periplasm] | several | - | ompN [ECDH10B_1500] or ompF [ECDH10B_0999] or ompC [ECDH10B_2372] or phoE [ECDH10B_0223] | -
PPPNtex: 3-phenylpropionate transport via diffusion (extracellular to periplasm) | Phenylpropanoate [extracellular space] ⇌ Phenylpropanoate [periplasm] | several | - | phoE [ECDH10B_0223] or ompF [ECDH10B_0999] or ompN [ECDH10B_1500] or ompC [ECDH10B_2372] | -
PPTtex: Phosphonate transport via diffusion (extracellular to periplasm) | Phosphonate [extracellular space] ⇌ Phosphonate [periplasm] | several | - | phoE [ECDH10B_0223] or ompF [ECDH10B_0999] or ompN [ECDH10B_1500] or ompC [ECDH10B_2372] | -
PROGLYtex: L-Prolinylglycine transport via diffusion (extracellular to periplasm) | L-Prolinylglycine [extracellular space] ⇌ L-Prolinylglycine [periplasm] | several | - | phoE [ECDH10B_0223] or ompF [ECDH10B_0999] or ompN [ECDH10B_1500] or ompC [ECDH10B_2372] | -
MINCYCtex: Minocycline transport via diffusion (extracellular to periplasm) | Minocycline [extracellular space] ⇌ Minocycline [periplasm] | several | - | ompN [ECDH10B_1500] or ompC [ECDH10B_2372] or ompF [ECDH10B_0999] or phoE [ECDH10B_0223] | -
PROtex: L-proline transport via diffusion (extracellular to periplasm) | L-Proline [extracellular space] ⇌ L-Proline [periplasm] | several | - | ompN [ECDH10B_1500] or ompC [ECDH10B_2372] or phoE [ECDH10B_0223] or ompF [ECDH10B_0999] | -
PNTOtex: Pantothenate transport via diffusion (extracellular to periplasm) | (R)-Pantothenate [extracellular space] ⇌ (R)-Pantothenate [periplasm] | several | - | phoE [ECDH10B_0223] or ompF [ECDH10B_0999] or ompN [ECDH10B_1500] or ompC [ECDH10B_2372] | -
PSCLYStex: Psicoselysine transporter via diffusion (extracellular) | Psicoselysine [extracellular space] ⇌ Psicoselysine [periplasm] | several | - | ompC [ECDH10B_2372] or ompN [ECDH10B_1500] or phoE [ECDH10B_0223] or ompF [ECDH10B_0999] | -
PSERtex: Phospho-L-serine transport via diffusion (extracellular to periplasm) | O-Phospho-L-serine [extracellular space] ⇌ O-Phospho-L-serine [periplasm] | several | - | phoE [ECDH10B_0223] or ompF [ECDH10B_0999] or ompN [ECDH10B_1500] or ompC [ECDH10B_2372] | -
R5Ptex: Ribose 5-phosphate transport via diffusion (extracellular to periplasm) | Alpha-D-Ribose 5-phosphate [extracellular space] ⇌ Alpha-D-Ribose 5-phosphate [periplasm] | several | - | phoE [ECDH10B_0223] or ompF [ECDH10B_0999] or ompN [ECDH10B_1500] or ompC [ECDH10B_2372] | -
RIBtex: Ribose transport via diffusion (extracellular to periplasm) | D-Ribose [extracellular space] ⇌ D-Ribose [periplasm] | several | - | phoE [ECDH10B_0223] or ompF [ECDH10B_0999] or ompN [ECDH10B_1500] or ompC [ECDH10B_2372] | -
PTRCtex: Putrescine transport via diffusion (extracellular to periplasm) | Putrescine [extracellular space] ⇌ Putrescine [periplasm] | several | - | phoE [ECDH10B_0223] or ompF [ECDH10B_0999] or ompN [ECDH10B_1500] or ompC [ECDH10B_2372] | -
RMNtex: L-rhamnose transport via diffusion (extracellular to periplasm) | L-Rhamnose [extracellular space] ⇌ L-Rhamnose [periplasm] | several | - | ompC [ECDH10B_2372] or phoE [ECDH10B_0223] or ompF [ECDH10B_0999] or ompN [ECDH10B_1500] | -
PYDAMtex: Pyridoxamine transport via diffusion (extracellular) | Pyridoxamine [extracellular space] ⇌ Pyridoxamine [periplasm] | several | - | ompC [ECDH10B_2372] or ompF [ECDH10B_0999] or ompN [ECDH10B_1500] or phoE [ECDH10B_0223] | -
PYDXNtex: Pyridoxine transport via diffusion (extracellular) | Pyridoxine [extracellular space] ⇌ Pyridoxine [periplasm] | several | - | ompC [ECDH10B_2372] or ompF [ECDH10B_0999] or ompN [ECDH10B_1500] or phoE [ECDH10B_0223] | -
PYDXtex: Pyridoxal transport via diffusion (extracellular) | Pyridoxal [extracellular space] ⇌ Pyridoxal [periplasm] | several | - | ompC [ECDH10B_2372] or ompF [ECDH10B_0999] or ompN [ECDH10B_1500] or phoE [ECDH10B_0223] | -
PYRtex: Pyruvate transport via diffusion (extracellular to periplasm) | Pyruvate [extracellular space] ⇌ Pyruvate [periplasm] | several | - | phoE [ECDH10B_0223] or ompF [ECDH10B_0999] or ompN [ECDH10B_1500] or ompC [ECDH10B_2372] | -
QUIN2tex: Quinate transport via diffusion (extracellular to periplasm) | Quinate [extracellular space] ⇌ Quinate [periplasm] | several | - | ompC [ECDH10B_2372] or ompN [ECDH10B_1500] or phoE [ECDH10B_0223] or ompF [ECDH10B_0999] | -
SBTtex: D-sorbitol transport via diffusion (extracellular to periplasm) | D-Sorbitol [extracellular space] ⇌ D-Sorbitol [periplasm] | several | - | phoE [ECDH10B_0223] or ompF [ECDH10B_0999] or ompN [ECDH10B_1500] or ompC [ECDH10B_2372] | -
SKMtex: Shikimate transport via diffusion (extracellular to periplasm) | Shikimate [extracellular space] ⇌ Shikimate [periplasm] | several | - | phoE [ECDH10B_0223] or ompF [ECDH10B_0999] or ompN [ECDH10B_1500] or ompC [ECDH10B_2372] | -
SLNTtex: Selenite transport via diffusion (extracellular to periplasm) | Selenite [extracellular space] ⇌ Selenite [periplasm] | several | - | ompN [ECDH10B_1500] or ompF [ECDH10B_0999] or ompC [ECDH10B_2372] or phoE [ECDH10B_0223] | -
SO2tex: SO2 transport via diffusion (extracellular to periplasm) | Sulfur dioxide [extracellular space] ⇌ Sulfur dioxide [periplasm] | several | - | phoE [ECDH10B_0223] or ompF [ECDH10B_0999] or ompN [ECDH10B_1500] or ompC [ECDH10B_2372] | -
SO3tex: Sulfite transport via diffusion (extracellular to periplasm) | Sulfite [extracellular space] ⇌ Sulfite [periplasm] | several | - | phoE [ECDH10B_0223] or ompF [ECDH10B_0999] or ompN [ECDH10B_1500] or ompC [ECDH10B_2372] | -
SO4tex: Sulfate transport via diffusion (extracellular to periplasm) | Sulfate [extracellular space] ⇌ Sulfate [periplasm] | several | - | phoE [ECDH10B_0223] or ompF [ECDH10B_0999] or ompN [ECDH10B_1500] or ompC [ECDH10B_2372] | -
SELtex: Selenate transport via diffusion (extracellular to periplasm) | Selenate [extracellular space] ⇌ Selenate [periplasm] | several | - | ompN [ECDH10B_1500] or ompF [ECDH10B_0999] or ompC [ECDH10B_2372] or phoE [ECDH10B_0223] | -
SPMDtex: Spermidine transport via diffusion (extracellular to periplasm) | Spermidine [extracellular space] ⇌ Spermidine [periplasm] | several | - | phoE [ECDH10B_0223] or ompF [ECDH10B_0999] or ompN [ECDH10B_1500] or ompC [ECDH10B_2372] | -
SERtex: L-serine transport via diffusion (extracellular to periplasm) | L-Serine [extracellular space] ⇌ L-Serine [periplasm] | several | - | phoE [ECDH10B_0223] or ompF [ECDH10B_0999] or ompN [ECDH10B_1500] or ompC [ECDH10B_2372] | -
SUCCtex: Succinate transport via diffusion (extracellular to periplasm) | Succinate [extracellular space] ⇌ Succinate [periplasm] | several | - | phoE [ECDH10B_0223] or ompF [ECDH10B_0999] or ompN [ECDH10B_1500] or ompC [ECDH10B_2372] | -
SUCRtex: Sucrose transport transport via diffusion (extracellular to periplasm) | Sucrose [extracellular space] ⇌ Sucrose [periplasm] | several | - | phoE [ECDH10B_0223] or ompF [ECDH10B_0999] or ompN [ECDH10B_1500] or ompC [ECDH10B_2372] | -
TAURtex: Taurine transport via diffusion (extracellular to periplasm) | Taurine [extracellular space] ⇌ Taurine [periplasm] | several | - | phoE [ECDH10B_0223] or ompF [ECDH10B_0999] or ompN [ECDH10B_1500] or ompC [ECDH10B_2372] | -
TCYNTtex: Thiocyanate transport via diffusion (extracellular to periplasm) | Thiocyanate [extracellular space] ⇌ Thiocyanate [periplasm] | several | - | phoE [ECDH10B_0223] or ompF [ECDH10B_0999] or ompN [ECDH10B_1500] or ompC [ECDH10B_2372] | -
SULFACtex: Sulfoaceate transport via diffusion (extracellular to periplasm) | Sulfoacetate [extracellular space] ⇌ Sulfoacetate [periplasm] | several | - | ompN [ECDH10B_1500] or ompC [ECDH10B_2372] or phoE [ECDH10B_0223] or ompF [ECDH10B_0999] | -
TARTRDtex: D-tartrate transport via diffusion (extracellular to periplasm) | D-tartrate [extracellular space] ⇌ D-tartrate [periplasm] | several | - | ompN [ECDH10B_1500] or ompC [ECDH10B_2372] or phoE [ECDH10B_0223] or ompF [ECDH10B_0999] | -
TARTRtex: Tartrate transport via diffusion (extracellular to periplasm) | L-tartrate [extracellular space] ⇌ L-tartrate [periplasm] | several | - | phoE [ECDH10B_0223] or ompF [ECDH10B_0999] or ompN [ECDH10B_1500] or ompC [ECDH10B_2372] | -
THMDtex: Thymidine transport via diffusion (extracellular to periplasm) | Thymidine [extracellular space] ⇌ Thymidine [periplasm] | several | - | phoE [ECDH10B_0223] or ompF [ECDH10B_0999] or ompN [ECDH10B_1500] or ompC [ECDH10B_2372] | -
THMtex: Thiamine transport via diffusion (extracellular to periplasm) | Thiamin [extracellular space] ⇌ Thiamin [periplasm] | several | - | phoE [ECDH10B_0223] or ompF [ECDH10B_0999] or ompN [ECDH10B_1500] or ompC [ECDH10B_2372] | -
THRPtex: Phospho-L-threonine transport via diffusion (extracellular to periplasm) | L-Threonine O-3-phosphate [extracellular space] ⇌ L-Threonine O-3-phosphate [periplasm] | several | - | phoE [ECDH10B_0223] or ompF [ECDH10B_0999] or ompN [ECDH10B_1500] or ompC [ECDH10B_2372] | -
UDPACGALtex: UDP-N-acetyl-D-galactosamine transport via diffusion (extracellular to periplasm) | UDP-N-acetyl-D-galactosamine [extracellular space] ⇌ UDP-N-acetyl-D-galactosamine [periplasm] | several | - | phoE [ECDH10B_0223] or ompF [ECDH10B_0999] or ompN [ECDH10B_1500] or ompC [ECDH10B_2372] | -
UDPGALtex: UDPgalactose transport via diffusion (extracellular to periplasm) | UDPgalactose [extracellular space] ⇌ UDPgalactose [periplasm] | several | - | phoE [ECDH10B_0223] or ompF [ECDH10B_0999] or ompN [ECDH10B_1500] or ompC [ECDH10B_2372] | -
UDPGLCURtex: UDP-D-glucuronate transport via diffusion (extracellular to periplasm) | UDP-D-glucuronate [extracellular space] ⇌ UDP-D-glucuronate [periplasm] | several | - | phoE [ECDH10B_0223] or ompF [ECDH10B_0999] or ompN [ECDH10B_1500] or ompC [ECDH10B_2372] | -
THRtex: L-threonine transport via diffusion (extracellular to periplasm) | L-Threonine [extracellular space] ⇌ L-Threonine [periplasm] | several | - | phoE [ECDH10B_0223] or ompF [ECDH10B_0999] or ompN [ECDH10B_1500] or ompC [ECDH10B_2372] | -
UDPGtex: UDPglucose transport via diffusion (extracellular to periplasm) | UDPglucose [extracellular space] ⇌ UDPglucose [periplasm] | several | - | phoE [ECDH10B_0223] or ompF [ECDH10B_0999] or ompN [ECDH10B_1500] or ompC [ECDH10B_2372] | -
THYMtex: Thymine transport via diffusion (extracellular to periplasm) | Thymine [extracellular space] ⇌ Thymine [periplasm] | several | - | ompF [ECDH10B_0999] or ompN [ECDH10B_1500] or ompC [ECDH10B_2372] or phoE [ECDH10B_0223] | -
TMAOtex: Trimethylamine N-oxide transport via diffusion (extracellular to periplasm) | Trimethylamine N-oxide [extracellular space] ⇌ Trimethylamine N-oxide [periplasm] | several | - | phoE [ECDH10B_0223] or ompF [ECDH10B_0999] or ompN [ECDH10B_1500] or ompC [ECDH10B_2372] | -
TMAtex: Trimethylamine transport via diffusion (extracellular to periplasm) | Trimethylamine [extracellular space] ⇌ Trimethylamine [periplasm] | several | - | phoE [ECDH10B_0223] or ompF [ECDH10B_0999] or ompN [ECDH10B_1500] or ompC [ECDH10B_2372] | -
UMPtex: UMP transport via diffusion (extracellular to periplasm) | UMP [extracellular space] ⇌ UMP [periplasm] | several | - | ompF [ECDH10B_0999] or ompN [ECDH10B_1500] or ompC [ECDH10B_2372] or phoE [ECDH10B_0223] | -
URAtex: Uracil transport via diffusion (extracellular to periplasm) | Uracil [extracellular space] ⇌ Uracil [periplasm] | several | - | phoE [ECDH10B_0223] or ompF [ECDH10B_0999] or ompN [ECDH10B_1500] or ompC [ECDH10B_2372] | -
VALtex: L-valine transport via diffusion (extracellular to periplasm) | L-Valine [extracellular space] ⇌ L-Valine [periplasm] | several | - | phoE [ECDH10B_0223] or ompF [ECDH10B_0999] or ompN [ECDH10B_1500] or ompC [ECDH10B_2372] | -
UREAtex: Urea transport via diffusion (extracellular to periplasm) | Urea [extracellular space] ⇌ Urea [periplasm] | several | - | phoE [ECDH10B_0223] or ompF [ECDH10B_0999] or ompN [ECDH10B_1500] or ompC [ECDH10B_2372] | -
XANtex: Xanthine transport via diffusion (extracellular to periplasm) | Xanthine [extracellular space] ⇌ Xanthine [periplasm] | several | - | phoE [ECDH10B_0223] or ompF [ECDH10B_0999] or ompN [ECDH10B_1500] or ompC [ECDH10B_2372] | -
XMPtex: XMP transport via diffusion (extracellular to periplasm) | Xanthosine 5'-phosphate [extracellular space] ⇌ Xanthosine 5'-phosphate [periplasm] | several | - | phoE [ECDH10B_0223] or ompF [ECDH10B_0999] or ompN [ECDH10B_1500] or ompC [ECDH10B_2372] | -
XTSNtex: Xanthosine transport via diffusion (extracellular to periplasm) | Xanthosine [extracellular space] ⇌ Xanthosine [periplasm] | several | - | phoE [ECDH10B_0223] or ompF [ECDH10B_0999] or ompN [ECDH10B_1500] or ompC [ECDH10B_2372] | -
TREtex: Trehalose transport via diffusion (extracellular to periplasm) | Trehalose [extracellular space] ⇌ Trehalose [periplasm] | several | - | phoE [ECDH10B_0223] or ompF [ECDH10B_0999] or ompN [ECDH10B_1500] or ompC [ECDH10B_2372] | -
XYLUtex: L-xylulose transport via diffusion (extracellular to periplasm) | L-Xylulose [extracellular space] ⇌ L-Xylulose [periplasm] | several | - | phoE [ECDH10B_0223] or ompF [ECDH10B_0999] or ompN [ECDH10B_1500] or ompC [ECDH10B_2372] | -
XYLtex: D-xylose transport via diffusion (extracellular to periplasm) | D-Xylose [extracellular space] ⇌ D-Xylose [periplasm] | several | - | phoE [ECDH10B_0223] or ompF [ECDH10B_0999] or ompN [ECDH10B_1500] or ompC [ECDH10B_2372] | -
Zn2tex: Zinc (Zn+2) transport via diffusion (extracellular to periplasm) | Zinc [extracellular space] ⇌ Zinc [periplasm] | several | - | phoE [ECDH10B_0223] or ompF [ECDH10B_0999] or ompN [ECDH10B_1500] or ompC [ECDH10B_2372] | -
TRPtex: L-tryptophan transport via diffusion (extracellular to periplasm) | L-Tryptophan [extracellular space] ⇌ L-Tryptophan [periplasm] | several | - | phoE [ECDH10B_0223] or ompF [ECDH10B_0999] or ompN [ECDH10B_1500] or ompC [ECDH10B_2372] | -
TSULtex: Thiosulfate transport via diffusion (extracellular to periplasm) | Thiosulfate [extracellular space] ⇌ Thiosulfate [periplasm] | several | - | phoE [ECDH10B_0223] or ompF [ECDH10B_0999] or ompN [ECDH10B_1500] or ompC [ECDH10B_2372] | -
TTRCYCtex: Tetracycline transport via diffusion (extracellular to periplasm) | Tetracycline [extracellular space] ⇌ Tetracycline [periplasm] | several | - | ompN [ECDH10B_1500] or ompC [ECDH10B_2372] or ompF [ECDH10B_0999] or phoE [ECDH10B_0223] | -
TUNGStex: Tungstate transport via diffusion (extracellular to periplasm) | Tungstate [extracellular space] ⇌ Tungstate [periplasm] | several | - | ompC [ECDH10B_2372] or ompN [ECDH10B_1500] or phoE [ECDH10B_0223] or ompF [ECDH10B_0999] | -
TYMtex: Tyramine transport via diffusion (extracellular to periplasm) | Tyramine [extracellular space] ⇌ Tyramine [periplasm] | several | - | phoE [ECDH10B_0223] or ompF [ECDH10B_0999] or ompN [ECDH10B_1500] or ompC [ECDH10B_2372] | -
TYRPtex: Phopho-L-tyrosine transport via diffusion (extracellular to periplasm) | Phosphotyrosine [extracellular space] ⇌ Phosphotyrosine [periplasm] | several | - | ompC [ECDH10B_2372] or phoE [ECDH10B_0223] or ompF [ECDH10B_0999] or ompN [ECDH10B_1500] | -
TYRtex: L-tyrosine transport via diffusion (extracellular to periplasm) | L-Tyrosine [extracellular space] ⇌ L-Tyrosine [periplasm] | several | - | phoE [ECDH10B_0223] or ompF [ECDH10B_0999] or ompN [ECDH10B_1500] or ompC [ECDH10B_2372] | -
DARBtex: D-arabinose transport via diffusion (extracellular to periplasm) | D Arabinose [extracellular space] ⇌ D Arabinose [periplasm] | several | - | phoE [ECDH10B_0223] or ompF [ECDH10B_0999] or ompN [ECDH10B_1500] or ompC [ECDH10B_2372] | -
UACGAMtex: UDP-N-acetyl-D-glucosamine transport via diffusion (extracellular to periplasm) | UDP-N-acetyl-D-glucosamine [extracellular space] ⇌ UDP-N-acetyl-D-glucosamine [periplasm] | several | - | phoE [ECDH10B_0223] or ompF [ECDH10B_0999] or ompN [ECDH10B_1500] or ompC [ECDH10B_2372] | -